SUL2 (SGD:S000004082)
GO-CAM causal activity model. Organism: Saccharomyces cerevisiae S288C.

Annotated activities:
- SUL2 acts in sulfate transmembrane transport [mutant phenotype: PMID 9055073]
- SUL2 has sulfate transmembrane transporter activity [mutant phenotype: PMID 9055073]
Other statements:
- SUL2 (located in plasma membrane) [high throughput direct assay: PMID 16622836]